php4 regulon
Schizosaccharomyces pombe, Gene Ontology annotations (PomBase)

Regulator gene: SPBC16E9.01c, CCAAT-binding factor complex repressor Php4

Repressed targets (3):
- php3 (SPAC23C11.08), CCAAT-binding factor complex subunit Php3: target of transcription corepressor activity, mutant phenotype, during or as part of cellular response to iron ion starvation, negative regulation of transcription by RNA polymerase II, PMID 18223116
- php5 (SPBC3B8.02), CCAAT-binding factor complex histone fold subunit Php5: target of transcription corepressor activity, mutant phenotype, during or as part of cellular response to iron ion starvation, negative regulation of transcription by RNA polymerase II, PMID 18223116
- php2 (SPBC725.11c), CCAAT-binding factor complex subunit Php2: target of transcription corepressor activity, mutant phenotype, during or as part of cellular response to iron ion starvation, negative regulation of transcription by RNA polymerase II, PMID 18223116
